KCC 009
Mus musculus, Comparative Toxicogenomics Database, MeSH C510621

KCC 009 results in decreased activity of protein:
- Tgm2 (PMID 17099729)

Interactions in context:
- [KCC 009 results in decreased activity of TGM2 protein] which affects the localization of FN1 protein (PMID 17099729)
